MNXR202061: reaction in the MetaNetX namespace

Reaction: tRNA(Ile) (MNXM1091276) + L-threonine (MNXM142) = L-threonyl-tRNA(Ile) (MNXM1563390) + H2O (WATER)
Not balanced or not checked.

The same reaction in each source database:
- Rhea 74227: L-threonyl-tRNA(Ile) + H2O = tRNA(Ile) + L-threonine
